EC 3.6.5.5: dynamin GTPase (BRENDA) (part 5 of 6)
Reaction: GTP + H2O = GDP + phosphate

Boehm, J.; Biancalana, V.; Dechene, E.T.; Bitoun, M.; Pierson, C.R.; Schaefer, E.; Karasoy, H.; Dempsey, M.A.; Klein, F.; Dondaine, N.; Kretz, C.; Haumesser, N.; Poirson, C.; Toussaint, A.; Greenleaf, R.S.; Barger, M.A.; Mahoney, L.J.; Kang, P.B.; Zanoteli, E.; Vissing, J.; Witting, N.; Echaniz-Laguna, A. Mutation spectrum in the large GTPase dynamin 2, and genotype-phenotype correlation in autosomal dominant centronuclear myopathy (2012), Hum. Mutat., 33, 949-959.
Organisms: Homo sapiens
Protein: DNM2 (P50570)
Function: malfunction (centronuclear myopathy is a genetically heterogeneous disorder associated with general skeletal muscle weakness, type I fiber predominance and atrophy, and abnormally centralized nuclei. Autosomal dominant centronuclear myopathy is due to mutations in the large GTPase dynamin 2. In addition to centronuclear myopathy, dissimilar DNM2 mutations are associated with Charcot-Marie-Tooth peripheral neuropathy (CMTD1B and CMT2M), suggesting a tissue-specific impact of the mutations, possible clinical overlap, phenotypes, overview); physiological function (the large GTPase dynamin 2 is a mechanochemical enzyme regulating cytoskeleton and membrane trafficking in cells. The enzyme acts as a mechanochemical enzyme involved in membrane fission, and is therefore a key player for endosome formation and membrane trafficking from the plasma membrane and the trans-Golgi network)
Source tissue: skeletal muscle
Variants: identification of mutations of the enzyme involved in centronuclear myopathy and Charcot-Marie-Tooth peripheral neuropathy, genotype-phenotype correlations, overview
Subunits: dynamin 2 is a multidomain protein composed of an N-terminal GTPase domain, a middle domain (MID), a pleckstrin homology (PH) domain, a GTPase effector domain (GED), and a C-terminal prolinearginine-rich domain (PRD)
Cloning: dynamin 2 genotyping
Names used: DNM2; dynamin 2; large GTPase

Dick, A.; Graf, L.; Olal, D.; von der Malsburg, A.; Gao, S.; Kochs, G.; Daumke, O. Role of nucleotide binding and GTPase domain dimerization in dynamin-like myxovirus resistance protein A for GTPase activation and antiviral activity (2015), J. Biol. Chem., 290, 12779-12792.
Organisms: Homo sapiens
Protein: MX1 (P20591)
Reaction and mechanism: GTP + H2O = GDP + phosphate (analysis of the GTPase mechanism of MxA)
Natural substrates and products: GTP + H2O -> GDP + phosphate; MxA recognizes Thogoto virus nucleocapsid proteins independently of nucleotide binding, while both nucleotide binding and hydrolysis are required for the antiviral activity against Thogoto, influenza, and La Crosse viruses. GTP binding facilitates formation of stable MxA assemblies associated with endoplasmic reticulum membranes, whereas nucleotide hydrolysis promotes dynamic redistribution of MxAfrom cellular membranes to viral targets
Substrates and products: enzyme-nucleotide binding studies, overview
Metals and ions: Mg2+ (required)
Function: homology modeling and comparison to human dynamin1 GTPase structure, overview. Most of the residues in the catalytic center are highly conserved between MxA and dynamin, for example the G4 loop mediating specificity for guanine binding; physiological function (myxovirus resistance proteins are key mediators of the interferon-induced innate immune response in vertebrates, role of nucleotide binding and GTPase domain dimerization in dynamin-like myxovirus resistance protein A for GTPase activation and antiviral activity. GTP binding allows GTPase domain dimerization and membrane-associated assembly of MxA, but it is not sufficient to induce a sustained antiviral effect)
Localisation: cytoplasm (the enzyme is expressed in the cytoplasm and is partly associated with membranes of the smooth endoplasmic reticulum); endoplasmic reticulum (the enzyme is expressed in the cytoplasm and is partly associated with membranes of the smooth endoplasmic reticulum); membrane (the enzyme is expressed in the cytoplasm and is partly associated with membranes of the smooth endoplasmic reticulum)
Variants: D250N (site-directed mutagenesis, a monomeric mutant, loss of nucleotide binding); D253N (site-directed mutagenesis, a monomeric mutant); G255E (site-directed mutagenesis, a monomeric mutant); K83A (site-directed mutagenesis, the mutant shows reduced dimerization); M527D (site-directed mutagenesis, a monomeric mutant); M527D/D250N (site-directed mutagenesis, a monomeric mutant); M527D/D250N/D253N (site-directed mutagenesis, a monomeric mutant); M527D/D253N (site-directed mutagenesis, a monomeric mutant); M527D/K83A (site-directed mutagenesis, a monomeric mutant); M527D/T103A (site-directed mutagenesis, a monomeric mutant); analysis of nucleotide binding, dimerization, and GTPase activities of the enzyme mutants, overview; T103A (site-directed mutagenesis, a monomeric mutant); V268M (site-directed mutagenesis, the mutant shows reduced dimerization)
Subunits: dimerization of MxA via a GTPase domain interface is required for GTP hydrolysis and antiviral activity. Residues in the catalytic center of MxA and the nucleotide itself are essential for G domain dimerization and catalytic activation
pH optimum: 7.5 (assay at)
Temperature optimum: 37 °C (assay at)
Cloning: recombinant expression of GST- and His-tagged MxA in Escherichia coli strain BL21(DE3)
Purification: recombinant GST- and His-tagged MxA from Escherichia coli strain BL21(DE3) by nickel affinity and glutathione affinity chromatography, and gel filtration
Names used: dynamin-like myxovirus resistance protein A; Mx GTPase; MX1; MxA; myxovirus resistance GTPase

Yan, L.; Sun, S.; Wang, W.; Shi, J.; Hu, X.; Wang, S.; Su, D.; Rao, Z.; Hu, J.; Lou, Z. Structures of the yeast dynamin-like GTPase Sey1p provide insight into homotypic ER fusion (2015), J. Cell Biol., 210, 961-972.
Organisms: Candida albicans
Protein: SEY1 (Q9C0L9)
Natural substrates and products: GTP + H2O -> GDP + phosphate
Substrates and products: the enzyme mediates homotypic membrane fusion of the endoplasmic reticulum, wild-type scSey1p shows efficient fusion in the presence of GTP and Mg2+. No fusion is seen with GDP or in the absence of Mg2+. Addition of GMP-PNP caused moderate but reproducible fusion. Nucleotide-dependent conformational changes of Sey1p, nucleotide binding structure, detailed overview
Metals and ions: Mg2+ (required for activity, especially for the membrane fusion activity)
Function: evolution (the enzyme belongs to the dynamin superfamily); malfunction (deletion of Sey1p protein in cells results in unbranched endoplasmic reticulum, delayed endoplasmic reticulum fusion, or even endoplasmic reticulum fragmentation. Deletion of Sey1p results in decreased virulence); metabolism (enzyme Sey1p can replace the dynamin-like GTPase atlastin (ATL) in mammalian cells); the enzyme has a long stalk-like, helical bundle domain. Structures of the cytosolic domain of Sey1p, overview. Enzyme CytSey1p consists of an N-terminal GTPase domain and a long, stalk-like, helical domain connected by a linker region. In the dimer, the GTPase domains interact with one another in such a way that the nucleotide binding sites face each other. The linker regions of the two Sey1p molecules cross one another, allowing a close association of the tops of the stalk domains. The stalk domain is composed of four three-helix bundles, with the last helix of each bundle extending into the first helix of the next bundle. The catalytic residues is S68 in caSey1p, which adopts a different rotamer conformation after the cleavage of the gamma-phosphate bond, which in turn causes some minor local rearrangements; physiological function (the enzyme mediates homotypic membrane fusion of the endoplasmic reticulum, GTP hydrolysis is not essential but accelerates the fusion reaction, the proposed mechanism demonstrates a common scheme for fusion mediated by dynamin-like GTPases and reveals that the stalk domain of Sey1p possesses unique functional features. The linkage of opposing membranes through GTP binding-induced dimerization may be sufficient to promote Sey1p-mediated fusion. GTPase-based endoplasmic reticulum fusogens play critical physiological roles)
Localisation: endoplasmic reticulum membrane (membrane-anchored by two closely spaced transmembrane segments, exposing both termini to the cytosol); endoplasmic reticulum tubule
Variants: L233A (site-directed mutagensis, the mutation drastically reduces the dimerization, GTPase activity, and fusion activity of scSey1p); generation of a truncation mutant comprising residues 1-692. The mutant is truncated before the first transmembrane region
Subunits: enzyme Sey1p forms a side-by-side dimer in complex with GMP-PNP or GDP/AIF4-, but is monomeric with GDP. The dimerization of caSey1p involves a hydrophobic patch on top of the GTPase domain, including a conserved L257 within the guanine cap, and several hydrophilic interactions along the GTPase interface. The stalk domains also pack against each other in the dimer
Crystal structure: purified recombinant truncated enzyme Sey1p(1-692) , wild-type or selenomethionine-labeled, in complex with GDP, GMP-PNP, or GDP plus AlF4-, X-ray diffraction structure determination and analysis at 2.3-3.0 A resolution
Cloning: recombinant expression of truncated enzyme Sey1p(1-692) in Escherichia coli, recombinant expressioj of Myc-tagged scSey1p in COS-7 cells and immunolocalization study
Purification: recombinant truncated enzyme Sey1p(1-692) from Escherichia coli
Names used: caSey1p; dynamin-like GTPase; dynamin-like guanosine triphosphatase; Sey1p

Abdel-Hamid, M.K.; Macgregor, K.A.; Odell, L.R.; Chau, N.; Mariana, A.; Whiting, A.; Robinson, P.J.; McCluskey, A. 1,8-Naphthalimide derivatives: new leads against dynamin I GTPase activity (2015), Org. Biomol. Chem., 13, 8016-8028.
Organisms: Homo sapiens
Protein: DNM1 (Q05193)
Natural substrates and products: GTP + H2O -> GDP + phosphate
Metals and ions: Mg2+ (required)
Inhibitors (-): 3-sulfo-N-(2-hydroxyethyl)-1,8-naphthalimide; 4-amino-3-sulfo-N-(2-(dimethylamino)ethyl)-1,8-naphthalimide; 4-amino-3-sulfo-N-(2-(piperazin-1-yl)ethyl)-1,8-naphthalimide; 4-amino-3-sulfo-N-(2-aminobenzyl)-1,8-naphthalimide; 4-amino-3-sulfo-N-(2-aminoethyl)-1,8-naphthalimide; 4-amino-3-sulfo-N-(2-carboxyethyl)-1,8-naphthalimide; 4-amino-3-sulfo-N-(2-hydroxyethyl)-1,8-naphthalimide; 4-amino-3-sulfo-N-(2-mercaptoethyl)-1,8-naphthalimide; 4-amino-3-sulfo-N-(2-methoxyethyl)-1,8-naphthalimide; 4-amino-3-sulfo-N-(3-aminobenzyl)-1,8-naphthalimide; 4-amino-3-sulfo-N-(3-hydroxyphenyl)-1,8-naphthalimide; 4-amino-3-sulfo-N-(3-hydroxypropyl)-1,8-naphthalimide; 4-amino-3-sulfo-N-(4-aminobenzyl)-1,8-naphthalimide; 4-amino-3-sulfo-N-(4-carboxybenzyl)-1,8-naphthalimide; 4-amino-3-sulfo-N-(4-hydroxybenzyl)-1,8-naphthalimide; 4-amino-3-sulfo-N-(4-hydroxyphenyl)-1,8-naphthalimide; 4-amino-3-sulfo-N-(4-methoxyphenyl)-1,8-naphthalimide; 4-amino-3-sulfo-N-(5-hydroxyhexyl)-1,8-naphthalimide; 4-amino-3-sulfo-N-(5-hydroxypentyl)-1,8-naphthalimide; 4-amino-3-sulfo-N-(carboxymethyl)-1,8-naphthalimide; 4-amino-3-sulfo-N-(phenethyl)-1,8-naphthalimide; 4-amino-3-sulfo-N-benzyl-1,8-naphthalimide; 4-amino-3-sulfo-N-phenyl-1,8-naphthalimide; 4-sulfo-N-(2-hydroxyethyl)-1,8-naphthalimide; fragment-based in silico screening against dynamin I GTPase activity identified the 1,8-naphthalimide framework as a potential scaffold for the design of new inhibitors targeting the GTP binding pocket of dynI. Structure-based design, synthesis and subsequent optimization resulted in the development of a library of 1,8-naphthalimide derivatives. Development of optimised GTP-competitive lead Naphthaladyn compound for the further development of naphthalimide-based dynI GTPase inhibitor. Molecular docking and molecular modelling representation of the predicted binding pose of naphthalimide 4-amino-3-sulfo-N-(2-aminoethyl)-1,8-naphthalimide within the GTP binding pocket of dynI, crystal structure, PDB ID 3ZYCS; N-(2-hydroxyethyl)-1,8-naphthalimide
IC50: 0.0185 mM for 4-amino-3-sulfo-N-(4-carboxybenzyl)-1,8-naphthalimide (pH 7.4, 37°C); 0.0191 mM for 4-amino-3-sulfo-N-(carboxymethyl)-1,8-naphthalimide (pH 7.4, 37°C); 0.0448 mM for 4-amino-3-sulfo-N-(4-hydroxybenzyl)-1,8-naphthalimide (pH 7.4, 37°C); 0.062 mM for 4-amino-3-sulfo-N-(5-hydroxypentyl)-1,8-naphthalimide (pH 7.4, 37°C); 0.0703 mM for 4-amino-3-sulfo-N-benzyl-1,8-naphthalimide (pH 7.4, 37°C); 0.088 mM for 4-amino-3-sulfo-N-(3-aminobenzyl)-1,8-naphthalimide (pH 7.4, 37°C); 0.093 mM for 4-amino-3-sulfo-N-(3-hydroxypropyl)-1,8-naphthalimide (pH 7.4, 37°C); 0.094 mM for 4-amino-3-sulfo-N-(2-carboxyethyl)-1,8-naphthalimide (pH 7.4, 37°C); 0.113 mM for 4-amino-3-sulfo-N-(5-hydroxyhexyl)-1,8-naphthalimide (pH 7.4, 37°C); 0.123 mM for 4-amino-3-sulfo-N-(4-aminobenzyl)-1,8-naphthalimide (pH 7.4, 37°C); 0.155 mM for 4-amino-3-sulfo-N-(2-aminobenzyl)-1,8-naphthalimide (pH 7.4, 37°C); 0.159 mM for 4-amino-3-sulfo-N-(3-hydroxyphenyl)-1,8-naphthalimide (pH 7.4, 37°C); 0.193 mM for 4-amino-3-sulfo-N-(2-hydroxyethyl)-1,8-naphthalimide (pH 7.4, 37°C); 0.296 mM for 4-amino-3-sulfo-N-(4-hydroxyphenyl)-1,8-naphthalimide (pH 7.4, 37°C); 0.3 mM for 3-sulfo-N-(2-hydroxyethyl)-1,8-naphthalimide (pH 7.4, 37°C); 0.3 mM for 4-sulfo-N-(2-hydroxyethyl)-1,8-naphthalimide (pH 7.4, 37°C); 0.3 mM for 4-amino-3-sulfo-N-(2-aminoethyl)-1,8-naphthalimide (pH 7.4, 37°C); 0.3 mM for 4-amino-3-sulfo-N-phenyl-1,8-naphthalimide (pH 7.4, 37°C); 0.509 mM for 4-amino-3-sulfo-N-(2-(dimethylamino)ethyl)-1,8-naphthalimide (pH 7.4, 37°C)
Function: dynI GTPase domain, important loops close to the GTP binding site, structure overview. The sulfonate moiety has a Mg2+ coordinator within the GTP binding pocket
pH optimum: 7.4 (assay at)
Temperature optimum: 37 °C (assay at)
Names used: dynamin I GTPase; dynI

Wenger, J.; Klinglmayr, E.; Froehlich, C.; Eibl, C.; Gimeno, A.; Hessenberger, M.; Puehringer, S.; Daumke, O.; Goettig, P. Functional mapping of human dynamin-1-like GTPase domain based on x-ray structure analyses (2013), PLoS ONE, 8, e71835.
Organisms: Homo sapiens
Protein: DNM1L (O00429)
Natural substrates and products: GTP + H2O -> GDP + phosphate
Metals and ions: Mg2+ (required for activity)
Function: evolution (the enzyme is a member of the dynamin superfamily that comprises a family of conserved GTPases. Most dynamin superfamily members contain five conserved GTP-binding motifs (G1-5), similar to small Ras-like GTPases); malfunction (mutated Glu81 and Glu82 in the unique 16-residue insertion of the enzyme influence the activity significantly. Mutations of Gln34, Ser35, and Asp190 in the predicted assembly interface interfer with dimerization of the GTPase domain induced by a transition state analogue and lead to a loss of the lipid-stimulated GTPase activity); the GTPase domain of the enzyme is structurally related to that of dynamin and binds the nucleotide 5'-guanylyl-imidodiphosphate (GMP-PNP) via five highly conserved motifs, whereas the BSE folds into a pocket at the opposite side. Residues essential for the GTPase reaction are Lys38, Ser39 and Ser40 in the phosphate binding loop, Thr59 from switch I, Asp146 and Gly149 from switch II, Lys216 and Asp218 in the G4 element, as well as Asn246 in the G5 element. Conformational changes upon GTP-binding in the active site, and overall structure of the DNM1L GTPase-GED fusion protein, overview; physiological function (human dynamin-1-like protein is a GTP-driven molecular machine that segregates mitochondria and peroxisomes, catalytic mechanism involving dimerization of their GTPase domains, overview)
Variants: D146A (site-directed mutagenesis); D190A (site-directed mutagenesis); D218A (site-directed mutagenesis); E81A (site-directed mutagenesis); E81A/E82A (site-directed mutagenesis); G149A (site-directed mutagenesis); K216A (site-directed mutagenesis); K38A (site-directed mutagenesis); N246A (site-directed mutagenesis); Q34A (site-directed mutagenesis); S35A (site-directed mutagenesis); S39A (site-directed mutagenesis); S40A (site-directed mutagenesis); T59A (site-directed mutagenesis)
pH optimum: 7-7.4 (assay at)
Temperature optimum: 37 °C (assay at)
Crystal structure: purified wild-type and mutants of DNM1L isoform 2, mixing of 0.001 ml of 1.2 mg/ml protein with 0.001 ml of reservoir solution containing 0.1 M sodium citrate pH 5, 27.5% PEG 3000, equilibration against 0.4 ml of reservoir solution, 3-5 days, for co-crystallization of the enzyme with a non-hydrolyzable GTP analogue the protein is incubated with 1 mM GMP-PNP and 4 mM MgCl2, and then purified by gel filtration, X-ray diffraction structure determination and analysis at 2.3 A resolution, molecular replacement using human dynamin-1 structure, PDB ID 3SNH
Cloning: recombinant expression of C-terminally His6-tagged wild-type and mutants of DNM1L isoform 2
Names used: DNM1L; dynamin-1-like GTPase

Anand, R.; Eschenburg, S.; Reubold, T.F. Crystal structure of the GTPase domain and the bundle signalling element of dynamin in the GDP state (2016), Biochem. Biophys. Res. Commun., 469, 76-80 .
Organisms: Homo sapiens
Protein: DNM1 (Q05193)
Natural substrates and products: GTP + H2O -> GDP + phosphate
Substrates and products: analysis of the enzyme in GDP-bound state, the switch I region moves away from the active site after GTP hydrolysis and release of inorganic phosphate
Metals and ions: Mg2+ (required)
Function: evolution (dynamin is the prototype of a family of large multidomain GTPases. Dynamins and dynamin related proteins constitute a large family of atypical multidomain GTPases that share the common properties of low affinity for guanine nucleotides, high rate of GTP hydrolysis and the ability to oligomerize into helical structures); analysis of the structural changes through the hydrolytic cycle, the GDP state, the GTP state, the transition state, and the nucleotide-free state of dynamin 1, detailed overview. The G domain of dynamin 1 contains five nucleotide binding motifs G1 to G5. G1 comprises the residues 38GGQSAGKS45 and is also known as P-loop or Walker A motif; G2 describes the loop containing the conserved residue T65 and is also called switch I or Walker Bmotif. G3 comprises residues 136DLPG139 and is also called switch II. G4 comprises residues 205TKLD208. G5 comprises residues 236NRSQKDIDGKK246 and is known as the dynamin specific loop (DSL). Interactions of TSL and especially CSL restrict the conformational flexibility of switch II to ensure efficient positioning during catalysis; physiological function (dynamin is a key player in clathrin-mediated endocytosis, where it cleaves off vesicles from membranes using the energy from GTP hydrolysis)
Subunits: dynamin can be subdivided into five domains: the N-terminal GTPase domain (G domain), the bundle signalling element (BSE), the stalk, the pleckstrin homology domain (PH domain), and the proline-rich domain (PRD). The G domain binds and hydrolyses GTP. The BSE is a three-helix bundle originating from the termini of the G domain and from a more C-terminal helix that fold back towards the N-terminus
Crystal structure: GTPase domain and the bundle signalling element of dynamin in the GDP-bound state, GG1, hanging drop vapour diffusion method, mixing of 0.0015 ml of 10 mg/ml GG1 protein solution containing 2 mM GDP and 2 mM MgCl2 with 0.0015 ml of reservoir solution containing 0.1 M Tris, pH 8.0, 26% PEG 3350, and 0.2 M NaSCN, and equilibration against 0.7 ml of reservoir solution, one week, 4°C, X-ray diffraction structure determination and analysis at 1.7-1.8 A resolution, molecular replacement using GG1GDP.AlFx (PDB ID 2X2E) as search model
Cloning: gene DNM1, recombinant expression of the dynamin 1 GTPase domain GG1 from modified pGEX-4T1 vector containing a TEV protease site. The fragments are connected by a linker composed of eight amino acid residues (KHGTDSRV) in Escherichia coli strain BL21 (DE3)
Purification: recombinant dynamin 1 GTPase domain GG1 from Escherichia coli strain BL21 (DE3) by glutathione affinity chromatography, tag cleavage by TEV protease, ultrafiltration, and gel filtration
Names used: dynamin; dynamin 1; GTPase

Zhang, Y.; Nolan, M.; Yamada, H.; Watanabe, M.; Nasu, Y.; Takei, K.; Takeda, T. Dynamin2 GTPase contributes to invadopodia formation in invasive bladder cancer cells (2016), Biochem. Biophys. Res. Commun., 480, 409-414 .
Organisms: Homo sapiens, Rattus norvegicus
Protein: DNM2 (P50570) [Homo sapiens]; Dnm2 (P39052) [Rattus norvegicus]
Natural substrates and products: GTP + H2O -> GDP + phosphate [Rattus norvegicus, Homo sapiens]
Metals and ions: Mg2+ (required) [Rattus norvegicus, Homo sapiens]
Inhibitors (-): dynasore (dynamin specific inhibitor) [Homo sapiens, Rattus norvegicus]
Function: evolution (there are three dynamin isoforms in mammalian cells: dynamin1 (neuronal isoform), dynamin2 (ubiquitous isoform) and dynamin3 (a testis, lung and brain isoform). All the dynamin isoforms share similar domain structures aligned from N-terminus to C-terminus: a GTPase domain, a middle domain, a PH domain, a GTPase effector domain (GED) and PRD domain) [Rattus norvegicus, Homo sapiens]; malfunction (inhibition of dynamin2 function, using either RNA interference (RNAi) or the dynamin specific inhibitor Dynasore, causes defects in invadopodia formation and suppresses invasive activity of T24 bladder cancer cells) [Rattus norvegicus, Homo sapiens]; structure-function analysis using dynamin2 deletion fragments identifies the proline/arginine-rich domain (PRD) of dynamin2 as indispensable for invadopodia formation and invasiveness of cancer cells [Rattus norvegicus]; structure-function analysis using dynamin2 deletion fragments identifies the proline/arginine-rich domain (PRD) of dynamin2 as indispensable for invadopodia formation and invasiveness of T24 cells [Homo sapiens]; physiological function (dynamin is a large GTPase essential for membrane fission in clathrin-mediated endocytosis. There are three dynamin isoforms in mammalian cells. Isozyme dynamin2 GTPase contributes to invadopodia formation in invasive bladder cancer cells. Cancer cell invasion is mediated by actin-based membrane protrusions termed invadopodia. Invadopodia consist of core F-actin bundles associated with adhesive and proteolytic machineries promoting cell invasion by degrading extracellular matrix (ECM). Formation of the F-actin core in invadopodia is regulated by various actin-binding proteins including Arp2/3 complex and cortactin. Dynamin GTPase localizes to the invadopodia and is implicated in cancer cell invasion. Dynamin2 contributes to bladder cancer invasion by controlling invadopodia formation in bladder cancer cells) [Rattus norvegicus, Homo sapiens]
Localisation: invadopodium (isozyme dynamin2 only) [Rattus norvegicus]; invadopodium (isozyme dynamin2 only, localization in bladder cancer cells, overview) [Homo sapiens]
Source tissue: there are three dynamin isoforms in mammalian cells: dynamin1 (neuronal isoform), dynamin2 (ubiquitous isoform) and dynamin3 (a testis, lung and brain isoform) [Rattus norvegicus, Homo sapiens]; T-24 cell [Homo sapiens]; urinary bladder cancer cell (invasive bladder cancer cell) [Rattus norvegicus, Homo sapiens]
Variants: gene DNM2 knockout by RNAi in T24 cells [Homo sapiens]; truncation of the proline/arginine-rich domain (PRD) of isozyme dynamin2 [Rattus norvegicus]
Subunits: all dynamin isoforms share similar domain structures aligned from N-terminus to C-terminus: a GTPase domain, a middle domain, a PH domain, a GTPase effector domain (GED) and PRD domain [Homo sapiens]; all dynamin isoforms share similar domain structures aligned from N-terminus to C-terminus: a GTPase domain, a middle domain, a PH domain, a GTPase effector domain (GED) and proline/arginine-rich domain (PRD) domain [Rattus norvegicus]
Cloning: gene DNM2, enzyme expression analysis [Homo sapiens]; gene DNM2, enzyme expression analysis, recombinant expression of GFP-tagged isozyme dynamin2 in human T24 cells [Rattus norvegicus]
Names used: DNM2 [Rattus norvegicus, Homo sapiens]; dynamin2 [Rattus norvegicus, Homo sapiens]; dynamin2 GTPase [Rattus norvegicus, Homo sapiens]

Byers, C.E.; Barylko, B.; Ross, J.A.; Southworth, D.R.; James, N.G.; Taylor, C.A.; Wang, L.; Collins, K.A.; Estrada, A.; Waung, M.; Tassin, T.C.; Huber, K.M.; Jameson, D.M.; Albanesi, J.P. Enhancement of dynamin polymerization and GTPase activity by Arc/Arg3.1 (2015), Biochim. Biophys. Acta, 1850, 1310-1318 .
Organisms: Rattus norvegicus
Protein: Dnm1 (P21575), Dnm2 (P39052), Dnm3 (Q08877)
Natural substrates and products: GTP + H2O -> GDP + phosphate
Metals and ions: Mg2+ (required)
Activators (+): Arc/Arg3.1 (enhances dynamin polymerization and GTPase activity. The activity-regulated cytoskeleton-associated protein, Arc, is an immediate-early gene product implicated in various forms of synaptic plasticity. Arc promotes endocytosis of AMPA type glutamate receptors and regulates cytoskeletal assembly in neuronal dendrites. Bacterially-expressed His6-Arc facilitates the polymerization of Dyn2 and stimulates its GTPase activity under physiologic conditions (37°C and 100 mM NaCl). At lower ionic strength Arc also stabilizes preformed Dyn2 polymers against GTP-dependent disassembly, thereby prolonging assembly-dependent GTP hydrolysis catalyzed by Dyn2. Arc also increases the GTPase activity of Dyn3, an isoform of implicated in dendrite remodeling, but does not affect the activity of Dyn1, a neuron-specific isoform involved in synaptic vesicle recycling. Analysis of recombinant full-length mouse Arc and of His6-tagged fragments, including Arc-N (residues 1-227), Arc-C (residues 228-396), and Arc-(DELTA195-214). While residues 195-214 may contribute to dynamin binding, additional binding determinants are likely to be present in the N-terminal portion of Arc. Arc stimulates the assembly-dependent GTPase activity of isozymes Dyn2 and Dyn3. The effect of Arc on GTPase activity of dynamin mirrors its effect on dynamin assembly as measured by turbidity); Arc/Arg3.1 (enhances dynamin polymerization and GTPase activity. The activity-regulated cytoskeleton-associated protein, Arc, is an immediate-early gene product implicated in various forms of synaptic plasticity. Arc promotes endocytosis of AMPA type glutamate receptors and regulates cytoskeletal assembly in neuronal dendrites. Bacterially-expressed His6-Arc increases the GTPase activity of Dyn3, an isoform of implicated in dendrite remodeling. Analysis of recombinant full-length mouse Arc and of His6-tagged fragments, including Arc-N (residues 1-227), Arc-C (residues 228-396), and Arc-(DELTA195-214). Arc stimulates the assembly-dependent GTPase activity of isozymes Dyn2 and Dyn3. The effect of Arc on GTPase activity of dynamin mirrors its effect on dynamin assembly as measured by turbidity); activity-regulated cytoskeleton-associated protein, Arc (Arc/Arg3.1) is an immediate-early gene product implicated in various forms of synaptic plasticity. Arc promotes endocytosis of AMPA type glutamate receptors and regulates cytoskeletal assembly in neuronal dendrites. Bacterially-expressed His6-Arc does not affect the activity of Dyn1, a neuron-specific isoform involved in synaptic vesicle recycling, in contrast to the other Dyn isozymes, Arc stimulates the assembly-dependent GTPase activity of Dyn2 and Dyn3. Analysis of recombinant full-length mouse Arc and of His6-tagged fragments, including Arc-N (residues 1-227), Arc-C (residues 228-396), and Arc-(DELTA195-214)
Inhibitors (-): Arc/Arg3.1 (enhances dynamin polymerization and GTPase activity. The activity-regulated cytoskeleton-associated protein, Arc, is an immediate-early gene product implicated in various forms of synaptic plasticity. Arc promotes endocytosis of AMPA type glutamate receptors and regulates cytoskeletal assembly in neuronal dendrites. Bacterially-expressed His6-Arc facilitates the polymerization of Dyn2 and stimulates its GTPase activity under physiologic conditions (37°C and 100 mM NaCl). At lower ionic strength Arc also stabilizes preformed Dyn2 polymers against GTP-dependent disassembly, thereby prolonging assembly-dependent GTP hydrolysis catalyzed by Dyn2. Analysis of recombinant full-length mouse Arc and of His6-tagged fragments, including Arc-N (residues 1-227), Arc-C (residues 228-396), and Arc-(DELTA195-214). At physiologic ionic strength, Arc facilitates Dyn2 self-assembly but does not prevent GTP-dependent Dyn2 disassembly, which is expected to suppress rather than activate endocytosis)
Function: physiological function (Dyn1 is a neuron-specific isoform involved in synaptic vesicle recycling)
Source tissue: neuron (Dyn1 is a neuron-specific isoform); testis (Dyn3 is a testicular isozyme)
pH optimum: 7.5 (assay at)
Temperature optimum: 37 °C (assay at)
Cloning: gene Dnm1, recombinant expression of C-terminally His6-tagged isozyme Dyn1 in Spodoptera frugiperda Sf9 cells; gene Dnm2, recombinant expression of C-terminally His6-tagged isozyme Dyn2 in Spodoptera frugiperda Sf9 cells; gene Dnm3, recombinant expression of C-terminally His6-tagged isozyme Dyn3 in Spodoptera frugiperda Sf9 cells
Purification: recombinant C-terminally His6-tagged isozyme Dyn1 from Sf9 cells by nickel affinity chromatography and dialysis; recombinant C-terminally His6-tagged isozyme Dyn2 from Sf9 cells by nickel affinity chromatography and dialysis; recombinant C-terminally His6-tagged isozyme Dyn3 from Sf9 cells by nickel affinity chromatography and dialysis
Names used: Dyn1; DYN2; Dyn3; dynamin; dynamin 1aa; dynamin 2aa; dynamin 3aa

Ji, W.K.; Hatch, A.L.; Merrill, R.A.; Strack, S.; Higgs, H.N. Actin filaments target the oligomeric maturation of the dynamin GTPase Drp1 to mitochondrial fission sites (2015), eLife, 4, e11553 .
Organisms: Homo sapiens
Protein: DNM1L (O00429)
Natural substrates and products: GTP + H2O -> GDP + phosphate
Metals and ions: Mg2+ (required)
Activators (+): actin (actin filaments bind purified Drp1 and increase GTPase activity in a manner that is synergistic with the mitochondrial protein Mff, suggesting a role for direct Drp1/actin interaction); actin (actin filaments increase Drp1's GTPase activity eith a 3.5fold increase. The assembly of filaments of actin is the signal to Drp1 to accumulate on mitochondria and for fission); cardiolipin (Drp1 binding to anionic lipids such as cardiolipin increases its GTPase activity); ionomycin (a calcium ionophore, causes rapid mitochondrial accumulation of actin filaments followed by Drp1 accumulation at the fission site, and increases fission rate); Mff protein (mitocjondrial protein Mff alone causes only a slight increase in Drp1 GTPase activity at the concentrations tested, while the combination of Mff and actin filaments causes a substantial increase in Drp1 activity, far beyond the additive effects of either Mff or actin alone)
Function: malfunction (suppression of either INF2 or myosin IIA causes an 50% decrease in fission rate, whereas Drp1 suppression or expression of the dominant-negative Drp1 K38A mutant cause near-complete inhibition. In addition, suppression of either INF2 or myosin IIA reduces mitochondrially-associated Drp1 puncta, with a moderate reduction of total Drp1 puncta (2.7fold for both INF2 and myosin IIA) and a larger reduction in high threshold puncta (6.7fold and 8.3fold, respectively). LatA treatment also causes a reduction in mitochondrially-associated Drp1 puncta, although the degree of high threshold reduction is not as great as for INF2 or myosin IIA suppression); physiological function (the large GTPase dynamin mediates membrane fission during clathrin-mediated endocytosis (CME). Dynamin GTPase Drp1 plays a critical role during mitochondrial fission, cytosolic Drp1 is recruited directly to fission sites immediately prior to fission. Progressive maturation of Drp1 oligomers on mitochondria through incorporation of smaller mitochondrially-bound Drp1 units. Maturation of a stable Drp1 oligomer does not forcibly lead to fission. Drp1 oligomers also translocate directionally along mitochondria. Drp1 is in dynamic equilibrium on mitochondria in a fission-independent manner, and fission factors such as actin filaments target productive oligomerization to fission sites. The assembly of filaments of actin is the signal to Drp1 for fission. Differential affinities of Drp1 oligomeric states for actin filaments)
Localisation: cytosol (Drp1 is a cytosolic protein that translocates to the outer mitochondrial membrane); mitochondrial outer membrane (Drp1 is a cytosolic protein that translocates to the outer mitochondrial membrane); actin filaments target the oligomeric maturation of the dynamin GTPase Drp1 to mitochondrial fission sites. Cytosolic Drp1 is recruited directly to fission sites immediately prior to fission. Progressive maturation of Drp1 oligomers on mitochondria through incorporation of smaller mitochondrially-bound Drp1 units. Maturation of a stable Drp1 oligomer does not forcibly lead to fission. Drp1 oligomers also translocate directionally along mitochondria. Drp1 is a cytosolic protein that translocates to the outer mitochondrial membrane
Source tissue: U2-OS cell
Post-translational modification: actin filaments target the oligomeric maturation of the dynamin GTPase Drp1 to mitochondrial fission sites
Variants: partial shRNA suppression of endogenous Drp1 (gDrp-U2OS). GFP-Drp1 functionally compensates for endogenous Drp1 in these cells. gDrp-U2OS cells maintain 1.64fold total Drp1 levels compared to control U2OS cells, with 56% endogenous Drp1 and 44% GFP-Drp1. The fission rates of control U2OS and gDrp1-U2OS cells are statistically similar. A second clone displaying undetectable endogenous Drp1 levels and GFP-Drp1 levels about 3.5fold higher than control Drp1 levels shows similar mitochondrial fission frequency compared to control cells. By live-cell confocal microscopy, much of the GFP-Drp1 in gDrp-U2OS cells appears diffuse in the cytoplasm
Subunits: oligomer (in solution, Drp1 exists in a number of oligomeric states, including dimers, tetramers, and higher-order oligomers. Actin filaments can organize Drp1 into a productive oligomer)
pH optimum: 7.4 (GTPase and polymerization assay at)
Temperature optimum: 23 °C (GTPase and polymerization assay at)
Cloning: recombinant expression of N-terminally Strep-tagged Drp1 with an HRV3C protease site from pET16b vector in Escherichia coli strain BL21 Star (DE3), stable recombinant expression of GFP-tagged DrpI in U2OS cells with partial shRNA suppression of endogenous Drp1 (gDrp-U2OS), GFP-Drp1 functionally compensates for endogenous Drp1 in these cells
Purification: recombinant N-terminally Strep-tagged Drp1 from Escherichia coli strain BL21 Star (DE3) by affinity chromatography, followed by tag cleavage by HRV3C protease, and gel filtration
Names used: Drp1; dynamin GTPase; dynamin-1